Pathway figure: Possible mechanism associated with the tumor-suppressing effect of Romidepsin in DEN-induced HCC mouse model
Paper: HDAC1/2 Inhibitor Romidepsin Suppresses DEN-Induced Hepatocellular Carcinogenesis in Mice. Hara Afaloniati, et al. Onco Targets Ther. 2020;13:5575-5588. PMC7304783, F6
Automatic matches of the figure's words to Homo sapiens gene names (unchecked): PIK3CA, PIK3CG, PIK3R3, PIK3R4, PIK3CB, PIK3CD, PIK3R5, PIK3R6, AKT2, AKT3, AKT1, WNT1, WNT5A, WNT6, WNT7A, WNT8A, WNT8B, WNT10B, WNT2B, WNT16, WNT2, WNT3, WNT7B, WNT11, WNT9A, WNT9B, WNT4, WNT10A, WNT5B, WNT3A, CTNNB1, SLTM, NFKB1, NFKB2, REL, RELA, RELB, BAD, DKK1, CYLD, PTEN, FZD5, FZD7, FZD9, FZD2, FZD3, FZD1, FZD4, FZD6, FZD8, FZD10, LRP6, MAPK14, MAPK3, MAPK8, MAPK11, MAPK13, MAPK12, MAPK1, MAPK9, MAPK10, MAK, TNFRSF9, JUN, HDAC2, HDAC3, HDAC9, HDAC4, HDAC6, SIRT2, SIRT4, HDAC8, HDAC11, HDAC1, HDAC5, SIRT5, SIRT3, SIRT1, SIRT7, SIRT6, HDAC7, HDAC10

Caption: A possible mechanism associated with the tumor-suppressing effect of Romidepsin in DEN-induced HCC mouse model. Romidepsin suppresses liver tumorigenesis, at least in part, by mediating the deregulated expression of extra- and intra-cellular molecules involved in cell proliferation, apoptosis, cell cycle regulation, and inflammation processes, as well as in cancer-related signaling pathways (dashed lines). Molecules whose expression levels are upregulated, downregulated or non-affected by Romidepsin treatment are depicted in red, blue, and grey color, respectively.Abbreviations: BAD, Bcl2-associated agonist of cell death; CK2a, casein kinase 2, alpha 1 polypeptide; c-Met, met proto-oncogene; CYLD, CYLD lysine 63 deubiquitinase; DKK1, dickkopf WNT signaling pathway inhibitor 1; Frizzled, frizzled class receptor 9; HAT, histone acetyltransferases; HDAC, histone deacetylase; Ki-67, antigen identified by monoclonal antibody Ki 67; LRP6, low-density lipoprotein receptor-related protein 6; NF-κB p65, nuclear factor of kappa light chain enhancer of activated B cells, p65; c-Jun, jun proto-oncogene; Nrf2, nuclear factor, erythroid derived 2, like 2; p38 MAPK, mitogen-activated protein kinase 14; PI3K, phosphoinositide-3-kinase regulatory subunit 1; PPAR-γ, peroxisome-proliferator-activated receptor gamma; PTEN, phosphatase and tensin homolog; β-catenin, catenin (cadherin associated protein) beta 1; Topo IIa, topoisomerase (DNA) II alpha; Wnt, wingless-type MMTV integration site family.
